S-adenosyl-L-methionine cycle II

Organism: Mus musculus
Source: MouseCyc (gene list; steps from MetaCyc)

Identifier: PWY-5041
Synonyms: activated methyl cycle; SAM cycle; S-adenosyl-L-methionine cycle II
Pathway class: S-adenosyl-L-methionine Biosynthesis
Expected taxonomic range: Bacteria; Eukaryota
Key reactions: S-adenosylhomocysteine hydrolase
References: PMID 11418110, 18815415, 15215334

Summary (from the reference record of this pathway):
About 20% of the L-methionine pool is used as a building block of proteins. The rest is converted to S-adenosyl-L-methionine (SAM), the major methyl donor in the cell. When SAM donates its methyl group, it is converted to S-adenosyl-L-homocysteine. This molecule can be recycled back to SAM via the S-adenosyl-L-methionine cycle, also known as the activated methyl cycle (AMC).

There are two main variations of this pathway, one found mostly in prokaryotes, while the other is found predominantly, but not exclusively, in eukaryotes (for example, it operates in Mycobacterium tuberculosis [PMID 18815415]. The main difference between the variants is the processing of S-adenosyl-L-homocysteine (SAH), the immediate product of the methylation reactions.

In the first pathway (described in S-adenosyl-L-methionine cycle I) SAH is first hydrolyzed to S-ribosyl-L-homocysteine by the MTA/SAH nucleosidase, followed by conversion to L-homocysteine by S-ribosylhomocysteine lyase. In the second pathway, which is described in S-adenosyl-L-methionine cycle II, SAH is hydrolyzed to L-homocysteine in a single step, catalyzed by S-adenosylhomocysteine hydrolase.

The cycle continues with the methylation of L-homocysteine to L-methionine using a methyl group from a methylated folate. In some organisms, including Homo sapiens, this reaction is catalyzed by a cobalamin-dependent methionine synthase (EC 2.1.1.13). In other organisms, such as Bacillus subtilis, the reaction is catalyzed by a cobalamin-independent methionine synthase (EC 2.1.1.14). Yet some organisms, such as Escherichia coli and Corynebacterium glutamicum, have both enzymes, as described in the pathway L-methionine biosynthesis III. In Escherichia coli the reaction catalyzed by the B12-dependent enzyme is more than 100-fold faster than the reaction catalyzed by the B12-independent isoenzyme [PMID 15215334].

Finally, the cycle is completed with the regeneration of SAM by S-adenosylmethionine synthetase.

About S-adenosylhomocysteine hydrolase: While the reaction catalyzed by this enzyme is reversible, the equilibrium favors the synthesis of S-adenosyl-L-homocysteine. Thus the removal of the hydrolysis product L-homocysteine is critical for the continuous operation of the cycle. This is achieved by the efficient conversion of L-homocysteine to L-methionine via methionine synthase.

Reactions in order:
1. ATP + L-methionine + H2O => S-adenosyl-L-methionine + phosphate + diphosphate (EC 2.5.1.6; S-ADENMETSYN-RXN)
   follows step 4
2. S-adenosyl-L-methionine + a demethylated methyl acceptor => S-adenosyl-L-homocysteine + a methylated methyl acceptor + H+ (EC 2.1.1; RXN-7605)
3. S-adenosyl-L-homocysteine + H2O => L-homocysteine + adenosine (EC 3.3.1.1; ADENOSYLHOMOCYSTEINASE-RXN)
4. 5-methyltetrahydropteroyl tri-L-glutamate + L-homocysteine => tetrahydropteroyl tri-L-glutamate + L-methionine (EC 2.1.1.14; HOMOCYSMET-RXN)

Genes (6): Mat2a, Mat1a, Mat2b, Ahcy, Ahcyl1, Ahcyl2
